ABD1 (SGD:S000000440)
Organism: Saccharomyces cerevisiae S288C
Type: Gene Ontology causal activity model

Annotated activities:
- ABD1 has mRNA 5'-cap (guanine-N7-)-methyltransferase activity [direct assay: PMID 7623811]
- ABD1 acts in 7-methylguanosine mRNA capping [direct assay: PMID 7623811]
Other statements:
- ABD1 (located in cytosol) [direct assay: PMID 22932476]
- ABD1 (located in nucleus) [direct assay: PMID 22932476]